MNXR119782: glycerol-3-phosphate 1-O-acyltransferase

Reaction: a stearoyl-[acp] + sn-glycerol 3-phosphate = 1-octadecanoyl-sn-glycero-3-phosphate + a soluble [acyl-carrier protein]
Mass and charge balanced.
EC numbers: 2.3.1.15 (glycerol-3-phosphate 1-O-acyltransferase)

The same reaction in each source database:
- MetaCyc RXN-16024: a stearoyl-[acp] + sn-glycerol 3-phosphate => 1-stearoyl-sn-glycerol 3-phosphate + a soluble [acyl-carrier protein]
